Organism: Homo sapiens
Source: PhosphoSitePlus regulatory sites

Modified sites with a known effect (23):
- S151 phosphorylation: VLPSSKRsPSTATLS | function: activity, induced | process: carcinogenesis, induced; cell motility, induced; transcription, induced | note: multiple sites mutatnt | PMID 31730483
- S153 phosphorylation: PSSKRSPsTATLSLP | function: activity, induced | process: carcinogenesis, induced; cell motility, induced; transcription, induced | note: multiple sites mutatnt | PMID 31730483
- T154 phosphorylation: SSKRSPStATLSLPS | function: activity, induced | process: carcinogenesis, induced; cell motility, induced; transcription, induced | note: multiple sites mutatnt | PMID 31730483
- S161 phosphorylation: TATLSLPsLEAYRDP | process: cell growth, induced | other binding: DNA (induced) | PMID 27346349
- S172 phosphorylation: YRDPSCLsPASSLSS | function: intracellular localization | process: transcription, inhibited | PMID 10652349; 24863062
- S187 phosphorylation: RSCNSEAsSYESNYS | function: intracellular localization | note: cooperates with S172 to induce nuclear localization of NFAT2 | PMID 10652349
- S245 phosphorylation: PSTSPRAsVTEESWL | function: activity, induced; intracellular localization; activity, inhibited; phosphorylation | process: carcinogenesis, induced; cell motility, induced; transcription, induced | note: phosphorylation creates predicted overlapping GSK3B phosphorylation sites; multiple sites mutatnt | PMID 12351631; 31730483; 9072970
- S256 phosphorylation: ESWLGARsSRPASPC | function: activity, induced | process: carcinogenesis, induced; cell motility, induced; transcription, induced | note: multiple sites mutatnt | PMID 31730483
- S257 phosphorylation: SWLGARSsRPASPCN | function: activity, induced | process: carcinogenesis, induced; cell motility, induced; transcription, induced | note: multiple sites mutatnt | PMID 31730483
- S261 phosphorylation: ARSSRPAsPCNKRKY | function: protein stabilization | PMID 28235034
- S269 phosphorylation: PCNKRKYsLNGRQPP | function: activity, induced; intracellular localization; activity, inhibited; phosphorylation | process: carcinogenesis, induced; cell motility, induced; transcription, induced | note: phosphorylation creates predicted overlapping GSK3B phosphorylation sites; multiple sites mutatnt | PMID 12351631; 31730483; 9072970
- S278 phosphorylation: NGRQPPYsPHHSPTP | function: activity, induced; protein stabilization | process: carcinogenesis, induced; cell motility, induced; transcription, induced | note: multiple sites mutatnt | PMID 28235034; 31730483
- S294 phosphorylation: PHGSPRVsVTDDSWL | function: intracellular localization; activity, inhibited | PMID 12351631
- S335 phosphorylation: GDGVPVKsRKTTLEQ | function: activity, induced | process: carcinogenesis, induced; cell motility, induced; transcription, induced | note: multiple sites mutatnt | PMID 31730483
- T338 phosphorylation: VPVKSRKtTLEQPPS | function: activity, induced | process: carcinogenesis, induced; cell motility, induced; transcription, induced | note: multiple sites mutatnt | PMID 31730483
- T339 phosphorylation: PVKSRKTtLEQPPSV | function: activity, induced | process: carcinogenesis, induced; cell motility, induced; transcription, induced | note: multiple sites mutatnt | PMID 31730483
- K349 sumoylation: QPPSVALkVEPVGED | function: molecular association, regulation; intracellular localization | process: chromatin organization, altered; transcription, inhibited | protein binding: HDAC1 (induced); HDAC2 (induced); PML (induced); HDAC4 (induced) | PMID 19218564
- Y371 phosphorylation: ADFAPEDySSFQHIR | function: activity, induced; intracellular localization | PMID 23263556
- S403 phosphorylation: WAKPKPLsPTSYMSP | function: protein stabilization | PMID 28235034
- S409 phosphorylation: LSPTSYMsPTLPALD | function: protein stabilization | PMID 28235034
- K612 acetylation: SYPVVGGkKMVLSGH | domain RHD_dimer | function: protein stabilization; phosphorylation | note: hypoacetylation, induced higher phosphorylation, induces hair loss (regulated by Sirt7) | PMID 32696520
- K702 sumoylation: PANVPIIkTEPTDDY | function: molecular association, regulation; intracellular localization | process: chromatin organization, altered; signaling pathway regulation; transcription, inhibited | protein binding: HDAC1 (induced); HDAC2 (induced); PML (induced); HDAC4 (induced) | note: K702/914R and K349/702/914R mutants prevented sumoylation in mice, increased IL-2 secretion counteracted IL-17 and IFN-gamma expression | PMID 19218564; 32986812
- K914 sumoylation: APIPVTVkREPEELD | function: molecular association, regulation; intracellular localization | process: chromatin organization, altered; signaling pathway regulation; transcription, inhibited | protein binding: HDAC1 (induced); HDAC2 (induced); PML (induced); HDAC4 (induced) | note: K702/914R and K349/702/914R mutants prevented sumoylation in mice, increased IL-2 secretion counteracted IL-17 and IFN-gamma expression | PMID 19218564; 32986812

Protein: NFATC1 (nuclear factor of activated T cells 1)
Protein type: DNA-binding; Transcription factor
UniProt: O95644
